Pathway: UMP biosynthesis via de novo pathway
Organism: Neisseria gonorrhoeae (strain ATCC 700825 / FA 1090)

Class: Pyrimidine metabolism

Sub-pathway: (S)-dihydroorotate from bicarbonate
Step 2 of 3: Aspartate carbamoyltransferase catalytic subunit, gene pyrB (NGO_1877), UniProt Q5F5P0, EC 2.1.3.2
  carbamoyl phosphate + L-aspartate = N-carbamoyl-L-aspartate + phosphate + H(+) [RHEA:20013]
  Evidence for the pathway: by sequence model
Step 3 of 3: Dihydroorotase, gene pyrC (NGO_0255), UniProt Q5F9Y1, EC 3.5.2.3
  (S)-dihydroorotate + H2O = N-carbamoyl-L-aspartate + H(+) [RHEA:24296]
  Cofactors: Zn(2+)
  Evidence for the pathway: by sequence model

Sub-pathway: orotate from (S)-dihydroorotate (quinone route)
Step 1 of 1: Dihydroorotate dehydrogenase (quinone), gene pyrD (NGO_1761), UniProt Q5F605, EC 1.3.5.2
  (S)-dihydroorotate + a quinone = orotate + a quinol [RHEA:30187]
  Cofactors: FMN
  Location: Cell membrane; Peripheral membrane protein
  Evidence for the pathway: by sequence model

Sub-pathway: UMP from orotate
Step 1 of 2: Orotate phosphoribosyltransferase, gene pyrE (NGO_0029), UniProt Q5FAK5, EC 2.4.2.10
  orotidine 5'-phosphate + diphosphate = orotate + 5-phospho-alpha-D-ribose 1-diphosphate [RHEA:10380]
  Cofactors: Mg(2+)
  Function: Catalyzes the transfer of a ribosyl phosphate group from 5-phosphoribose 1-diphosphate to orotate, leading to the formation of orotidine monophosphate (OMP).
  Evidence for the pathway: by sequence model
Step 2 of 2: Orotidine 5'-phosphate decarboxylase, gene pyrF (NGO_0401), UniProt Q5F9J2, EC 4.1.1.23
  orotidine 5'-phosphate + H(+) = UMP + CO2 [RHEA:11596]
  Function: Catalyzes the decarboxylation of orotidine 5'-monophosphate (OMP) to uridine 5'-monophosphate (UMP).
  Evidence for the pathway: by sequence model
